Caption: Proposed metabolic pathways of phenanthrene by S. maltophilia strain C6. Carbon atoms in phenanthrene was numbered. The compounds are 1,2-dihydroxyphenanthrene (P1), 3,4-dihydroxyphenanthrene (P2), cis-9,10-hidroxyphenanthrene (P3), 5,6-benzocoumarin (P4), 7,8-benzocoumarin (P5), methyl trans-4-(1-methoxy-2-naphthyl)-2-oxobut-3-enoate (P6), 2-carboxyvinyl-1-naphthoate (P7), 2-2′-diphenic acid (P8), 2-hydroxy-1-naphthaldehyde (P9); 1-hydroxy-2-naphthaldehyde (P10); 2-hydroxy-1-naphthoic acid (P11); 1-hydroxy-2-naphthoic acid (P12); naphthalene-1,2-dicarboxylic acid (P13), 1,4-dihydroxy-2-naphthoic acid methyl ester (P14), naphthalene-1,2-diol (P15), 2-carboxybenzalpyruvate (P16), coumarin (P17), 2-carboxycinnamic acid (P18), 2-formylbenzoic acid (P19), salicylic acid (P20), phthalic acid (P21), and protocatechuic acid (P22). Bold and thin arrows: major and minor pathways, respectively; dotted line arrow, tentative pathway. Metabolites in brackets, not detected.
Paper: Multiple degradation pathways of phenanthrene by Stenotrophomonas maltophilia C6. Shumei Gao, et al. Int Biodeterior Biodegradation. ;79:98-104. PMC3607548, F3
Pathway figure: Proposed metabolic pathways of phenanthrene by S
